Inhibition, Aromatase leads to Reduction, 17beta-estradiol synthesis by ovarian granulosa cells
Key event relationship 45, AOP-Wiki
Upstream event: Inhibition, Aromatase
Downstream event: Reduction, 17beta-estradiol synthesis by ovarian granulosa cells

Taxa (evidence): Actinopteri (moderate), Amphibia (moderate), Dipnomorpha (moderate), Cladistia (moderate), Testudinata (moderate), Coelacanthiformes (moderate), Crocodylia (moderate), Aves (moderate), Mammalia (moderate), Myxini (moderate), Chondrichthyes (moderate), Lepidosauria (moderate)

Part of:
- Aromatase inhibition leading to reproductive dysfunction (AOP 25)

Biological plausibility:
Within the ovary, aromatase expression and activity is primarily localized in the granulosa cells (reviewed in (Norris 2007; Yaron 1995; Havelock et al. 2004) and others). C-19 androgens diffuse from the theca cells into granulosa cells where aromatase can catalyze their conversion to C-18 estrogens. Therefore, inhibition of ovarian aromatase activity can generally be assumed to directly impact E2 synthesis by the granulosa cells.

Empirical evidence:
- Known aromatase inhibitors including fadrozole and prochloraz were shown to cause concentration-dependent inhibition of aromatase activity in fathead minnow ovary homogenates (Villeneuve et al. 2006; Ankley et al. 2005).
- Fadrozole and prochloraz also cause concentration-dependent decreases in E2 production by fathead minnow ovary explants exposed in vitro (Villeneuve et al. 2007).
- Following in vivo exposure to fadrozole or prochloraz, ex vivo E2 production is significantly decreased in a concentration-dependent manner early in the time-course following exposure, although depending on the concentration, compensatory responses may offset the direct impact later in the exposure time-course (Villeneuve et al. 2006; Villeneuve et al. 2009; Ankley et al. 2009a; Skolness et al. 2011).

Uncertainties and inconsistencies:
Based on the limited set of studies available to date, there are no known inconsistencies.

Quantitative understanding:
Several mechanistically-based models of ovarian steroidogenesis have been developed (Breen et al. 2013; Breen et al. 2007; Shoemaker et al. 2010; Quignot and Bois 2013).
- The Breen et al. 2007 model was developed based on in vitro experiments with fathead minnow ovary tissue, and considers effects on steroidogenesis within the ovary only.
- The Breen et al. 2013 model was developed based on in vivo time-course data for fathead minnow and incorporates prediction of compensatory responses resulting from feedback mechanisms operating as part of the hypothalamic-pituitary-gonadal axis.
- The Shoemaker et al. 2010 model is chimeric and includes signaling pathways and aspects of transcriptional regulation based on a mixture of fish-specific and mammalian sources.
- The Quignot and Bois 2013 model was designed to predict rat ovarian steroid secretion based on in vitro experiments with endocrine disrupting chemicals.
These may be adaptable to predict in vitro E2 production and/or plasma E2 concentrations from in vitro or in vivo measurements of aromatase inhibition.

Taxonomic applicability:
Aromatase (CYP19) orthologs are known to be present among most of the vertebrate lineage, at least down to the cartilaginous fishes. Orthologs have generally not been found in invertebrates, however, CYP19 was detected in the invertebrate chordate, amphioxus and analysis of conservation of gene order and content suggests a possible origin among primitive chordates (Castro et al. 2005).
Sequence Alignment to Predict Across Species Susceptibility (SeqAPASS, Version 9, 06/12/2025) was utilized to generate lines of evidence for the following taxa by combining the biologically plausible tDOAs for MIE 36 and KE 3. Only species which were present in the tDOAs of both KEs were included in the KER tDOA (combined restrictively): Actinopteri (256 species), Amphibia (24 species), Aves (151 species), Chondrichthyes (14 species), Cladistia (2 species), Coelacanthiformes (1 species), Crocodylia (3 species), Dipnomorpha (1 species), Lepidosauria (32 species), Mammalia (245 species), Myxini (1 species), Testudinata (16 species). The full list of species in each taxa can be found here.

References:
- Norris DO. 2007. Vertebrate Endocrinology. Fourth ed. New York: Academic Press.
- Yaron Z. 1995. Endocrine control of gametogenesis and spawning induction in the carp. Aquaculture 129: 49-73.
- Havelock JC, Rainey WE, Carr BR. 2004. Ovarian granulosa cell lines. Molecular and cellular endocrinology 228(1-2): 67-78.
- Villeneuve DL, Knoebl I, Kahl MD, Jensen KM, Hammermeister DE, Greene KJ, et al. 2006. Relationship between brain and ovary aromatase activity and isoform-specific aromatase mRNA expression in the fathead minnow (Pimephales promelas). Aquat Toxicol 76(3-4): 353-368.
- Ankley GT, Jensen KM, Durhan EJ, Makynen EA, Butterworth BC, Kahl MD, et al. 2005. Effects of two fungicides with multiple modes of action on reproductive endocrine function in the fathead minnow (Pimephales promelas). Toxicol Sci 86(2): 300-308.
- Villeneuve DL, Ankley GT, Makynen EA, Blake LS, Greene KJ, Higley EB, et al. 2007. Comparison of fathead minnow ovary explant and H295R cell-based steroidogenesis assays for identifying endocrine-active chemicals. Ecotoxicol Environ Saf 68(1): 20-32.
- Villeneuve DL, Mueller ND, Martinovic D, Makynen EA, Kahl MD, Jensen KM, et al. 2009. Direct effects, compensation, and recovery in female fathead minnows exposed to a model aromatase inhibitor. Environ Health Perspect 117(4): 624-631.
- Ankley GT, Bencic D, Cavallin JE, Jensen KM, Kahl MD, Makynen EA, et al. 2009a. Dynamic nature of alterations in the endocrine system of fathead minnows exposed to the fungicide prochloraz. Toxicol Sci 112(2): 344-353.
- Skolness SY, Durhan EJ, Garcia-Reyero N, Jensen KM, Kahl MD, Makynen EA, et al. 2011. Effects of a short-term exposure to the fungicide prochloraz on endocrine function and gene expression in female fathead minnows (Pimephales promelas). Aquat Toxicol 103(3-4): 170-178.
- Breen M, Villeneuve DL, Ankley GT, Bencic DC, Breen MS, Watanabe KH, et al. 2013. Developing Predictive Approaches to Characterize Adaptive Responses of the Reproductive Endocrine Axis to Aromatase Inhibition: II. Computational Modeling. Toxicological sciences : an official journal of the Society of Toxicology.
- Breen MS, Villeneuve DL, Breen M, Ankley GT, Conolly RB. 2007. Mechanistic computational model of ovarian steroidogenesis to predict biochemical responses to endocrine active compounds. Annals of biomedical engineering 35(6): 970-981.
- Shoemaker JE, Gayen K, Garcia-Reyero N, Perkins EJ, Villeneuve DL, Liu L, et al. 2010. Fathead minnow steroidogenesis: in silico analyses reveals tradeoffs between nominal target efficacy and robustness to cross-talk. BMC systems biology 4: 89.
- Quignot N, Bois FY. 2013. A computational model to predict rat ovarian steroid secretion from in vitro experiments with endocrine disruptors. PloS one 8(1): e53891.